Complex: gpr-1-gpr-2-lin-5 complex
Organism: Caenorhabditis elegans
Complex Portal accession: CPX-4027

Controls nuclear rotation and spindle elongation during mitosis in early embryonic divisions, activating G-protein signaling to affect mitotic spindle forces that drive spindle movement. Within the complex, gpr-1 binds to G protein goa-1 (P51875; ADP-bound form), which plays a role in the cortical localization of gpr-1 and gpr-2.

Properties: Molecular weight: ~700kDa. Localises to the mitotic spindle and cell cortex. Lin-5 recruits or anchors the complex to the spindle and cell cortex.

Gene Ontology: regulation of G protein-coupled receptor signaling pathway (GO:0008277); nuclear migration (GO:0007097); cell cortex (GO:0005938); mitotic spindle elongation (GO:0000022); mitotic spindle (GO:0072686); establishment of mitotic spindle localization (GO:0040001)

Components:
1. lin-5 (Spindle apparatus protein lin-5, UniProt P45970)
2. gpr-2 (G protein regulator 2, UniProt Q03569)
3. gpr-1 (G protein regulator 1, UniProt Q95QJ7)

Evidence: biological system reconstruction evidence based on inference from background scientific knowledge used in manual assertion (ECO:0005547)
References: PMID 12730122